N-acyl-beta-D-galactosylsphingosine (Homo sapiens): relations recorded in Recon X
These relations were computed from reaction records, so a cited paper may support only one of the underlying steps.

N-acyl-beta-D-galactosylsphingosine is produced from Digalactosylceramide [PMID 2836863, 11775551, 11828341, 15003450]; N-acylsphingosine [PMID 423891, 9125199]; UDP-D-galactose(2-) [PMID 423891, 9125199].
N-acyl-beta-D-galactosylsphingosine is used to produce D-galactopyranose [PMID 7601472]; Digalactosylceramide [PMID 7930586]; N-acylsphingosine [PMID 7601472]; UDP(3-) [PMID 7930586]; adenosine 3',5'-bismonophosphate(4-) [PMID 9030544].
N-acyl-beta-D-galactosylsphingosine reacts with 3'-phosphonato-5'-adenylyl sulfate(4-) [PMID 9030544]; UDP-D-galactose(2-) [PMID 7930586].